alpha-D-Galactosyl-1,3-beta-D-galactosyl-1,4-N-acetyl-D- glucosaminyl-R (cpd02950) in ModelSEED biochemistry

formula C20H34NO16R, charge 0, mass 545.0; SMILES *O[C@@H]1O[C@H](CO)[C@@H](O[C@@H]2O[C@H](CO)[C@H](O)[C@H](O[C@H]3O[C@H](CO)[C@H](O)[C@H](O)[C@H]3O)[C@H]2O)[C@H](O)[C@H]1NC(C)=O

Synonyms: alpha-D-Galactosyl-(1->3)-beta-D-galactosyl-(1->4)-beta-N- acetylglucosaminyl-R; alpha-D-Galactosyl-(1->3)-beta-D-galactosyl-(1->4)-beta-N-acetylglucosaminyl-R; alpha-D-Galactosyl-1,3-beta-D-galactosyl-1,4-N-acetyl-D-glucosaminyl-R; an alpha-D-galactosyl-(1->3)-beta-D-galactosyl-(1->4)-N-acetyl-beta-D-glucosaminyl derivative

KEGG C04855; ChEBI 138024

Formed in:
- UDP-galactose + beta-D-Galactosyl-1,4-N-acetyl-D-glucosaminyl-R <=> UDP + H+ + alpha-D-Galactosyl-1,3-beta-D-galactosyl-1,4-N-acetyl-D- glucosaminyl-R (rxn06244, EC 2.4.1.87)
- beta-D-Galactosyl-1,4-N-acetyl-D-glucosaminyl-glycoprotein + UDP-D-galactopyranose <=> UDP + H+ + alpha-D-Galactosyl-1,3-beta-D-galactosyl-1,4-N-acetyl-D- glucosaminyl-R (rxn48801)